MNXR197600: vancomycin aglycone glucosyltransferase

Reaction: UDP + devancosaminyl-vancomycin = UDP-alpha-D-glucose + vancomycin aglycone
Mass and charge balanced.
Compounds:
- UDP (MNXM1102128; chebi:58223), C9H11N2O12P2, charge -3, SMILES O=C1C=CN([C@@H]2O[C@H](COP(=O)([O-])OP(=O)([O-])[O-])[C@@H](O)[C@H]2O)C(=O)N1
- devancosaminyl-vancomycin (MNXM1368152; metacycM:CPD-15744), C59H62Cl2N8O22, charge 0, SMILES C[NH2+][C@H](CC(C)C)C(=O)NC1C(=O)N[C@@H](CC(N)=O)C(=O)NC2C(=O)N[C@H]3C(=O)NC(C(=O)NC(C(=O)[O-])C4=C(C(O)=CC(O)=C4)C4=CC3=CC=C4O)[C@H](O)C3=CC=C(OC4=CC2=CC(=C4O[C@@H]2O[C@H](CO)[C@@H](O)[C@H](O)[C@H]2O)OC2=CC=C(C=C2Cl)[C@H]1O)C(Cl)=C3
- UDP-alpha-D-glucose (MNXM1364019; chebi:58885), C15H22N2O17P2, charge -2, SMILES O=C1C=CN([C@@H]2O[C@H](COP(=O)([O-])OP(=O)([O-])O[C@H]3O[C@H](CO)[C@@H](O)[C@H](O)[C@H]3O)[C@@H](O)[C@H]2O)C(=O)N1
- vancomycin aglycone (MNXM728831; chebi:77981), C53H51Cl2N8O17, charge -1, SMILES C[NH2+][C@H](CC(C)C)C(=O)N[C@H]1C(=O)N[C@@H](CC(N)=O)C(=O)N[C@H]2C(=O)N[C@H]3C(=O)N[C@H](C(=O)N[C@H](C(=O)[O-])C4=C(C(O)=CC(O)=C4)C4=CC3=CC=C4O)[C@H](O)C3=CC=C(OC4=CC2=CC(=C4[O-])OC2=C(Cl)C=C(C=C2)[C@H]1O)C(Cl)=C3
EC numbers: 2.4.1.310 (vancomycin aglycone glucosyltransferase)

The same reaction in each source database:
- MetaCyc RXN-14837: UDP-alpha-D-glucose + vancomycin aglycone => UDP + devancosaminyl-vancomycin + H+
- ModelSEED rxn45415: UDP-glucose + aglucovancomycin B = UDP + devancosaminyl-vancomycin
